A human gene variant entry

Variations
mutations; OmimVar: 191010

Networks
Cytoskeleton in muscle cells (nt06539)

Diseases
Hypertrophic cardiomyopathy (H00292)

Name of this variant: TPM1 gain of function mutation
KEGG variant 7168v2, Homo sapiens
Type: Gain of function
Gene: TPM1  tropomyosin alpha-1 chain isoform Tpm1.6cy

References
Gupte TM et al. Mechanistic heterogeneity in contractile properties of alpha-tropomyosin (TPM1) mutants associated with inherited cardiomyopathies. J Biol Chem 290:7003-15 (2015) PMID:25548289
